mapkinase signaling pathway

Organism: Homo sapiens
Source: BioCarta (as imported by the Pathway Interaction Database) mapkpathway

Steps (the source gives no order; links and order are inferred where one step's product is used by another):

Reaction 1
Equation: MAP3K2/MEKK1/MAP3K3/MAP3K8 -> MAP3K2/MEKK1/MAP3K3/MAP3K8 {active}
Enzyme or catalyst: GCK/MAP4K3/MAP4K4 {active}
Where:
  MAP3K2/MEKK1/MAP3K3/MAP3K8 = any of MAP3K3, MAP3K8, MAP3K2, MEKK1 (MAP3K1)
  MAP3K2/MEKK1/MAP3K3/MAP3K8 {active} = any of MAP3K3, MAP3K8, MAP3K2, MEKK1 (MAP3K1)
  GCK/MAP4K3/MAP4K4 {active} = any of NIK (MAP4K4), MAP4K3, hexokinase (GCK)
Next: step 2, step 4

Reaction 2
Equation: MEK5 (MAP2K5) -> MEK5 (MAP2K5) {active}
Enzyme or catalyst: MAP3K2/MEKK1/MAP3K3/MAP3K8 {active}
Next: step 3

Reaction 3
Equation: ERK5 (MAPK7) -> ERK5 (MAPK7) {active}
Enzyme or catalyst: MEK5 (MAP2K5) {active}
Next: step 36, step 34

Reaction 4
Equation: MKK7/MEK4 -> MKK7/MEK4 {active}
Enzyme or catalyst: MAP3K2/MEKK1/MAP3K3/MAP3K8 {active}
Where:
  MKK7/MEK4 = any of MKK7 (MAP2K7), MKK4 (MAP2K4)
  MKK7/MEK4 {active} = any of MKK7 (MAP2K7), MKK4 (MAP2K4)
Next: step 19, step 29

Reaction 5
Equation: PAK1 + PAK2 -> PAK1 {active} + PAK2 {active}
Enzyme or catalyst: RAC1 {active}
Next: step 6

Reaction 6
Equation: MAP3K4/MAP3K12 -> MAP3K4/MAP3K12 {active}
Enzyme or catalyst: PAK1 {active} | PAK2 {active}
Where:
  MAP3K4/MAP3K12 = any of MAP3K4, MAP3K12
  MAP3K4/MAP3K12 {active} = any of MAP3K4, MAP3K12
Next: step 7

Reaction 7
Equation: MKK7/MEK4 -> MKK7/MEK4 {active}
Enzyme or catalyst: MAP3K4/MAP3K12 {active}
Next: step 19, step 29

Reaction 8
Equation: RAF1/A-RAF/B-RAF -> RAF1/A-RAF/B-RAF {active}
Enzyme or catalyst: RAS (HRAS) {active}
Where:
  RAF1/A-RAF/B-RAF = any of RAF1, B-RAF, A-RAF (ARAF)
  RAF1/A-RAF/B-RAF {active} = any of RAF1, B-RAF, A-RAF (ARAF)
Next: step 9

Reaction 9
Equation: MEK1/MEK2 -> MEK1/MEK2 {active}
Enzyme or catalyst: RAF1/A-RAF/B-RAF {active}
Where:
  MEK1/MEK2 = any of MEK2 (MAP2K2), MEK1 (MAP2K1)
  MEK1/MEK2 {active} = any of MEK2 (MAP2K2), MEK1 (MAP2K1)
Next: step 10

Reaction 10
Equation: ERK1/ERK2 -> ERK1/ERK2 {active}
Enzyme or catalyst: MEK1/MEK2 {active}
Where:
  ERK1/ERK2 = any of ERK1 (MAPK3), ERK2 (MAPK1)
  ERK1/ERK2 {active} = any of ERK1 (MAPK3), ERK2 (MAPK1)
Next: step 11, step 12, step 13, step 14

Reaction 11
Equation: ELK-1 (ELK1) -> ELK-1 (ELK1) {active}
Enzyme or catalyst: ERK1/ERK2 {active}

Reaction 12
Equation: c-JUN -> c-JUN {active}
Enzyme or catalyst: ERK1/ERK2 {active}

Reaction 13
Equation: c-FOS -> c-FOS {active}
Enzyme or catalyst: ERK1/ERK2 {active}

Reaction 14
Equation: ERK Target Kinases -> ERK Target Kinases {active}
Enzyme or catalyst: ERK1/ERK2 {active}

Reaction 15
Equation: ASK1/TAK1/MAP3K11 -> ASK1/TAK1/MAP3K11 {active}
Enzyme or catalyst: MAP4K5/MAP4K1
Where:
  ASK1/TAK1/MAP3K11 = any of ASK1 (MAP3K5), MAP3K11, TAK1 (MAP3K7)
  ASK1/TAK1/MAP3K11 {active} = any of ASK1 (MAP3K5), MAP3K11, TAK1 (MAP3K7)
  MAP4K5/MAP4K1 = any of MAP4K5, MAP4K1
Next: step 16, step 18

Reaction 16
Equation: MEK3/MEK6 -> MEK3/MEK6 {active}
Enzyme or catalyst: ASK1/TAK1/MAP3K11 {active}
Where:
  MEK3/MEK6 = any of MEK3 (MAP2K3), MEK6 (MAP2K6)
  MEK3/MEK6 {active} = any of MEK3 (MAP2K3), MEK6 (MAP2K6)
Next: step 17

Reaction 17
Equation: MAPK11/ERK6/MAPK13/p38 -> MAPK11/ERK6/MAPK13/p38 {active}
Enzyme or catalyst: MEK3/MEK6 {active}
Where:
  MAPK11/ERK6/MAPK13/p38 = any of p38 (MAPK14), ERK6 (MAPK12), MAPK13, MAPK11
  MAPK11/ERK6/MAPK13/p38 {active} = any of p38 (MAPK14), ERK6 (MAPK12), MAPK13, MAPK11
Next: step 20, step 21, step 22, step 23, step 24, step 25, step 26, step 27, step 28

Reaction 18
Equation: MKK7/MEK4 -> MKK7/MEK4 {active}
Enzyme or catalyst: ASK1/TAK1/MAP3K11 {active}
Next: step 19, step 29

Reaction 19
Equation: MAPK11/ERK6/MAPK13/p38 -> MAPK11/ERK6/MAPK13/p38 {active}
Enzyme or catalyst: MKK7/MEK4 {active}
Next: step 20, step 21, step 22, step 23, step 24, step 25, step 26, step 27, step 28

Reaction 20
Equation: c-MYC -> c-MYC {active}
Enzyme or catalyst: MAPK11/ERK6/MAPK13/p38 {active}

Reaction 21
Equation: CREB (CREB1) -> CREB (CREB1) {active}
Enzyme or catalyst: MAPK11/ERK6/MAPK13/p38 {active}

Reaction 22
Equation: MEF2 -> MEF2 {active}
Enzyme or catalyst: MAPK11/ERK6/MAPK13/p38 {active}
Where:
  MEF2 = any of MEF2 polypeptide C (MEF2C), MEF2 polypeptide B (BORCS8-MEF2B), MEF2 polypeptide D (MEF2D), MEF2 polypeptide A (MEF2A)
  MEF2 {active} = any of MEF2 polypeptide C (MEF2C), MEF2 polypeptide B (BORCS8-MEF2B), MEF2 polypeptide D (MEF2D), MEF2 polypeptide A (MEF2A)

Reaction 23
Equation: STAT1 -> STAT1 {active}
Enzyme or catalyst: MAPK11/ERK6/MAPK13/p38 {active}

Reaction 24
Equation: c/EBP-alpha (CEBPA) -> c/EBP-alpha (CEBPA) {active}
Enzyme or catalyst: MAPK11/ERK6/MAPK13/p38 {active}

Reaction 25
Equation: p38 Target Kinases -> p38 Target Kinases {active}
Enzyme or catalyst: MAPK11/ERK6/MAPK13/p38 {active}

Reaction 26
Equation: Max -> Max {active}
Enzyme or catalyst: MAPK11/ERK6/MAPK13/p38 {active}

Reaction 27
Equation: ATF-2 (ATF2) -> ATF-2 (ATF2) {active}
Enzyme or catalyst: MAPK11/ERK6/MAPK13/p38 {active}

Reaction 28
Equation: SP1 -> SP1 {active}
Enzyme or catalyst: MAPK11/ERK6/MAPK13/p38 {active}

Reaction 29
Equation: JNK1/MAPK9/MAPK10 -> JNK1/MAPK9/MAPK10 {active}
Enzyme or catalyst: MKK7/MEK4 {active}
Where:
  JNK1/MAPK9/MAPK10 = any of JNK (MAPK8), MAPK10, MAPK9
  JNK1/MAPK9/MAPK10 {active} = any of JNK (MAPK8), MAPK10, MAPK9
Next: step 30, step 31, step 32

Reaction 30
Equation: SP1 -> SP1 {active}
Enzyme or catalyst: JNK1/MAPK9/MAPK10 {active}

Reaction 31
Equation: c-JUN -> c-JUN {active}
Enzyme or catalyst: JNK1/MAPK9/MAPK10 {active}

Reaction 32
Equation: ATF-2 (ATF2) -> ATF-2 (ATF2) {active}
Enzyme or catalyst: JNK1/MAPK9/MAPK10 {active}

Reaction 33
Equation: ERK5 (MAPK7) -> ERK5 (MAPK7) {active}
Enzyme or catalyst: MEK6 (MAP2K6) {active}
Next: step 36, step 34

Reaction 34
Equation: p90RSK (RPS6KA1) -> p90RSK (RPS6KA1) {active}
Enzyme or catalyst: ERK5 (MAPK7) {active}
Next: step 35

Reaction 35
Equation: IKK-alpha (CHUK) + IKK-beta (IKBKB) -> IKK-beta (IKBKB) {active} + IKK-alpha (CHUK) {active}
Enzyme or catalyst: p90RSK (RPS6KA1) {active}

Reaction 36
Equation: MEF2 -> MEF2 {active}
Enzyme or catalyst: ERK5 (MAPK7) {active}

Reaction 37
Equation: MKK7 (MAP2K7) -> MKK7 (MAP2K7) {active}
Enzyme or catalyst: TAK1 (MAP3K7) {active}
Next: step 40

Reaction 38
Equation: MKK7 (MAP2K7) -> MKK7 (MAP2K7) {active}
Enzyme or catalyst: MAP3K13
Next: step 40

Reaction 39
Equation: MKK7 (MAP2K7) -> MKK7 (MAP2K7) {active}
Enzyme or catalyst: MEKK1 (MAP3K1) {active}
Next: step 40

Reaction 40
Equation: p38 (MAPK14) -> p38 (MAPK14) {active}
Enzyme or catalyst: MKK7 (MAP2K7) {active}

Reaction 41
Equation: MKK4 (MAP2K4) -> MKK4 (MAP2K4) {active}
Enzyme or catalyst: MEKK1 (MAP3K1) {active}

Reaction 42
Equation: MEK3 (MAP2K3) -> MEK3 (MAP2K3) {active}
Enzyme or catalyst: MEKK1 (MAP3K1) {active}

Reaction 43
Equation: IKK-alpha (CHUK) + IKK-beta (IKBKB) -> IKK-beta (IKBKB) {active} + IKK-alpha (CHUK) {active}
Enzyme or catalyst: MAP3K14 {active}

Reaction 44
Equation: MEK2 (MAP2K2) + MEK1 (MAP2K1) -> MEK1 (MAP2K1) {active} + MEK2 (MAP2K2) {active}
Enzyme or catalyst: MEKK1 (MAP3K1) {active}

Members (56): ARAF, ATF2, BORCS8-MEF2B, CEBPA, CHUK, CREB1, ELK1, FOS, GCK, HRAS, IKBKB, JUN, MAP2K1, MAP2K2, MAP2K3, MAP2K4, MAP2K5, MAP2K6, MAP2K7, MAP3K1, MAP3K11, MAP3K12, MAP3K13, MAP3K14, MAP3K2, MAP3K3, MAP3K4, MAP3K5, MAP3K7, MAP3K8, MAP4K1, MAP4K3, MAP4K4, MAP4K5, MAPK1, MAPK10, MAPK11, MAPK12, MAPK13, MAPK14, MAPK3, MAPK7, MAPK8, MAPK9, MAX, MEF2A, MEF2C, MEF2D, MYC, PAK1, PAK2, RAC1, RAF1, RPS6KA1, SP1, STAT1